Pathway figure: Industrial versatility of Gluconobacter oxydans: current applications and future perspectives
Paper: The industrial versatility of Gluconobacter oxydans: current applications and future perspectives. Gabrielle Alves Ribeiro da Silva, et al. World J Microbiol Biotechnol. 2022;38(8):134. PMC9187504, F3

Caption: Routes of biotechnological-chemical synthesis of miglitol. a Pathway I—occurs via biotransformation of 1-amino-1-deoxy-D-sorbitol into 6-amino-6-deoxy-L-sorbose. b Pathway II—occurs via biotransformation of N-2-hydroxyethyl glucamine (NHEG) into 6-(2-hydroxyethyl)-amino-6-deoxy- α- L- sorbofuranose (6NSL) (Kinast and Schedel ; Schröder and Stubbe ; Grabner et al. )
